SUZ12P1 (Homo sapiens): relations recorded in Comparative Toxicogenomics Database

SUZ12P1 is affected by (-)-epigallocatechin 3-gallate [PMID 22079256]; Aflatoxin B2 alpha [PMID 30157460]; Resveratrol [PMID 23557933]; aflatoxin B1 [PMID 30157460]; benzo[a]pyrene [PMID 30157460]; benzo[e]pyrene [PMID 30157460]; hydrogen peroxide [PMID 18951874]; methapyrilene [PMID 30157460]; potassium chromate [PMID 22079256]; sunitinib [PMID 31533062]; theophylline [PMID 18951874].